20 reactions in ModelSEED biochemistry, ordered through shared intermediates.

1. rxn00248 | (S)-malate:NAD+ oxidoreductase | NAD + L-Malate <=> NADH + Oxaloacetate + H+ | EC 1.1.1.299, 1.1.1.37; dG'0 5.6 +/- 1.1 kcal/mol (openTECR)
2. rxn00256 | acetyl-CoA:oxaloacetate C-acetyltransferase (thioester-hydrolysing) | CoA + H+ + Citrate <=> H2O + Acetyl-CoA + Oxaloacetate | EC 2.3.3.1, 2.3.3.16, 2.3.3.3, 4.1.3.7; dG'0 8.6 +/- 0.5 kcal/mol (openTECR)
3. rxn00330 | acetyl-CoA:glyoxylate C-acetyltransferase (thioester-hydrolysing, carboxymethyl-forming) | CoA + H+ + L-Malate <=> H2O + Acetyl-CoA + Glyoxalate | EC 2.3.3.9, 4.1.3.2; dG'0 8.1 +/- 0.5 kcal/mol (eQuilibrator)
4. rxn15045 | isocitrate glyoxylate-lyase (succinate-forming) | D-threo-Isocitric acid <=> Succinate + Glyoxalate | EC 4.1.3.1; dG'0 2.9 +/- 1.0 kcal/mol (openTECR)
5. rxn00285 | Succinate:CoA ligase (ADP-forming) | ATP + CoA + Succinate <=> ADP + Phosphate + Succinyl-CoA | EC 6.2.1.5; dG'0 0.8 +/- 0.0 kcal/mol (openTECR)
6. rxn08094 | 2-Oxoglutarate dehydrogenase complex | NAD + CoA + 2-Oxoglutarate <=> NADH + CO2 + Succinyl-CoA | EC 1.2.1.M9, 1.2.4.2, 1.8.1.4, 2.3.1.61
7. rxn00799 | (S)-malate hydro-lyase (fumarate-forming) | L-Malate <=> H2O + Fumarate | EC 4.2.1.2; dG'0 0.9 +/- 0.1 kcal/mol (openTECR)
8. rxn00974 | citrate hydro-lyase (cis-aconitate-forming) | Citrate <=> H2O + cis-Aconitate | EC 4.2.1.3, 4.2.1.4; dG'0 1.8 +/- 0.1 kcal/mol (openTECR)
9. rxn15280 | isocitrate hydro-lyase (cis-aconitate-forming) | D-threo-Isocitric acid <=> H2O + cis-Aconitate | EC 4.2.1.3; dG'0 0.4 +/- 0.1 kcal/mol (openTECR)
10. rxn08900 | FAD-dependent malate dehydrogenase | L-Malate + Ubiquinone-8 => Oxaloacetate + Ubiquinol-8 | EC 1.1.5.4, 1.1.99.16
11. rxn36757 | FAD-dependent malate dehydrogenase | L-Malate + Vitamin K1 <=> Oxaloacetate + Phytonadiol | EC 1.1.5.4
12. rxn36758 | FAD-dependent malate dehydrogenase | L-Malate + p-Benzosemiquinone <=> Oxaloacetate + H+ + Quinol | EC 1.1.5.4
13. rxn36759 | FAD-dependent malate dehydrogenase | L-Malate + 2-Demethylmenaquinone 8 <=> Oxaloacetate + 2-Demethylmenaquinol 8 | EC 1.1.5.4
14. rxn36760 | FAD-dependent malate dehydrogenase | L-Malate + Demethylphylloquinone <=> Oxaloacetate + 3-phytyl-1,4-naphtoquinol | EC 1.1.5.4
15. rxn15022 | Isocitrate:NADP+ oxidoreductase (decarboxylating) | NADP + D-threo-Isocitric acid <=> NADPH + CO2 + 2-Oxoglutarate | EC 1.1.1.42
16. rxn20069 | FAD-dependent malate dehydrogenase | L-Malate + Quinones <=> Oxaloacetate + Reduced-Quinones | EC 1.1.5.4
17. rxn36761 | FAD-dependent malate dehydrogenase | L-Malate + Ubiquinone-9 => Oxaloacetate + ubiquinol(9) | EC 1.1.5.4
18. rxn36762 | FAD-dependent malate dehydrogenase | L-Malate + Ubidecarenone => Oxaloacetate + ubiquinol(10) | EC 1.1.5.4
19. rxn41717 | unnamed reaction | Succinate + ETR-Quinones <=> Fumarate + ETR-Quinols
20. rxn48263 | unnamed reaction | L-Malate + ETR-Quinones <=> Oxaloacetate + ETR-Quinols

These steps belong to the MetaCyc pathway superpathway of glyoxylate bypass and TCA.
Classes: Generation of Precursor Metabolite and Energy
Contained in: superpathway of glycolysis, pyruvate dehydrogenase, TCA, and glyoxylate bypass; TCA cycle
Contains: glyoxylate cycle; TCA cycle I (prokaryotic)